A biosynthetic gene cluster
Organism: Teredinibacter turnerae T7901 (NCBI taxon 377629)
Biosynthetic class: NRPS, Type I
Locus: CP001614.2, positions 2514989-2578165. Evidence linking the locus to the compound: Correlation of genomic and metabolomic data [doi:10.1016/j.chembiol.2021.05.003]
Annotation: completeness unknown, quality questionable.

References: doi:10.1016/j.chembiol.2021.05.003

This cluster makes Turnercyclamycin A, Turnercyclamycin B, Turnercyclamycin C, Turnercyclamycin D (MIBiG BGC0003234).

Compounds
- Turnercyclamycin A: C71H125N15O24, 1571.9022 Da; SMILES O=C(N[C@@H](C(N[C@H](C(N[C@@H](C(N[C@@H](C(N[C@@H](C(N[C@@H]([C@@H](C)OC([C@@H](NC([C@@H]([C@@H](C)CC)NC([C@H](C)NC([C@@H](NC([C@@H]([C@H](CC)C)NC([C@H](C(O)(CC)C)N1)=O)=O)CCO)=O)=O)=O)CCC(O)=O)=O)C(NCC1=O)=O)=O)[C@H](CN)O)=O)[C@H](C(O)=O)O)=O)C(C)C)=O)CO)=O)CCCN)CCCCCCCCCCCCC; bioactivity: Antibiotic (antibacterial); structure evidence: Chemical derivatisation [doi:10.1016/j.chembiol.2021.05.003]; NMR [doi:10.1016/j.chembiol.2021.05.003]; MS/MS [doi:10.1016/j.chembiol.2021.05.003]
- Turnercyclamycin B: C73H127N15O24, 1597.9178 Da; SMILES O=C(N[C@@H](C(N[C@H](C(N[C@@H](C(N[C@@H](C(N[C@@H](C(N[C@@H]([C@@H](C)OC([C@@H](NC([C@@H]([C@@H](C)CC)NC([C@H](C)NC([C@@H](NC([C@@H]([C@H](CC)C)NC([C@H](C(O)(CC)C)N1)=O)=O)CCO)=O)=O)=O)CCC(O)=O)=O)C(NCC1=O)=O)=O)[C@H](CN)O)=O)[C@H](C(O)=O)O)=O)C(C)C)=O)CO)=O)CCCN)CCCCCCC/C=C\CCCCCC; structure evidence: NMR [doi:10.1016/j.chembiol.2021.05.003]
- Turnercyclamycin C: C69H121N15O24, 1543.8709 Da; SMILES O=C(N[C@@H](C(N[C@H](C(N[C@@H](C(N[C@@H](C(N[C@@H](C(N[C@@H]([C@@H](C)OC([C@@H](NC([C@@H]([C@@H](C)CC)NC([C@H](C)NC([C@@H](NC([C@@H]([C@H](CC)C)NC([C@H](C(O)(CC)C)N1)=O)=O)CCO)=O)=O)=O)CCC(O)=O)=O)C(NCC1=O)=O)=O)[C@H](CN)O)=O)[C@H](C(O)=O)O)=O)C(C)C)=O)CO)=O)CCCN)CCCCCCCCCCC; structure evidence: Mass spectrometry [doi:10.1016/j.chembiol.2021.05.003]; NMR [doi:10.1016/j.chembiol.2021.05.003]
- Turnercyclamycin D: C72H127N15O24, 1585.9178 Da; SMILES O=C(N[C@@H](C(N[C@H](C(N[C@@H](C(N[C@@H](C(N[C@@H](C(N[C@@H]([C@@H](C)OC([C@@H](NC([C@@H]([C@@H](C)CC)NC([C@H](C)NC([C@@H](NC([C@@H]([C@H](CC)C)NC([C@H](C(O)(CC)C)N1)=O)=O)CCO)=O)=O)=O)CCC(O)=O)=O)C(NCC1=O)=O)=O)[C@H](CN)O)=O)[C@H](C(O)=O)O)=O)C(C)C)=O)CO)=O)CCCN)CCCCCCCCCCCCCC; structure evidence: Mass spectrometry [doi:10.1016/j.chembiol.2021.05.003]; NMR [doi:10.1016/j.chembiol.2021.05.003]